Relations of Homo sapiens RANGRF in Comparative Toxicogenomics Database, through Pathway Commons
Pathway Commons computed the links between genes from records about chemicals. Many just mean that two genes share a chemical or a treatment in the cited papers.

RANGRF has its state changed by AQP7 [PMID 11972053, 32406909]; AQP9 [PMID 11972053, 19341753, 32406909]; AS3MT [PMID 28537708, 32406909]; CTSL [PMID 23968587, 32406909]; GSTO1 [PMID 16930657, 32406909]; PNP [PMID 12928150, 19248796, 32406909]; SLCO1B1 [PMID 16479312, 32406909].
RANGRF is affected by CGP 52608 [PMID 28238834]; Lactic Acid [PMID 30851411]; acrylamide [PMID 28959563, 32763439]; all-trans-retinoic acid [PMID 33167477]; arsenite(3-) [PMID 32406909]; benzo[a]pyrene [PMID 27901495]; cadmium atom [PMID 35301059]; cobalt dichloride [PMID 19320972, 19376846]; copper(II) sulfate [PMID 19549813]; cyclosporin A [PMID 20106945]; methyl methanesulfonate [PMID 23649840]; theophylline [PMID 18951874].
RANGRF is in a complex with G3BP1; RORA.